Pathway: glycolysis
Organism: Thermus caldophilus

Class: Carbohydrate degradation

Sub-pathway: D-glyceraldehyde 3-phosphate and glycerone phosphate from D-glucose
Step 4 of 4: Fructose-bisphosphate aldolase, gene fba, UniProt Q703I2, EC 4.1.2.13
  beta-D-fructose 1,6-bisphosphate = D-glyceraldehyde 3-phosphate + dihydroxyacetone phosphate [RHEA:14729]
  Cofactors: Zn(2+)
